anumigilimab
Type: antibody

Targets:
Granulocyte colony-stimulating factor receptor (antibody, binding; pKd 9.3; monkey)
Granulocyte colony-stimulating factor receptor [CSF3R] (antibody, binding; pKd 8.9; human)